Organism: Homo sapiens

Regulation collected from pathway and interaction resources:
1. ATM (Serine-protein kinase ATM) acts on [this gene product] [SPIKE; PMID 17525332]
2. MDM2 (E3 ubiquitin-protein ligase Mdm2) activates [this gene product] [SIGNOR; PMID 24980433]
3. Signalling regulators without a cited paper, each acts on [this gene product]: CHEK1 [HPRD, PhosphoSite, iPTMnet, phosphoELM]
4. Phosphorylation at Ser82 by CHEK1 [HPRD, PhosphoSite, phosphoELM]
5. Binding partners, no direction known: BCS1L [HPRD, SPIKE; PMID 16169070]; CSNK2A1 [HINT, IntAct; PMID 32707033, 35271311, 22113938]; EIF3E [HPRD, SPIKE; PMID 16169070]; FADD [HPRD, SPIKE; PMID 16169070]; GIT1 [HPRD, SPIKE; PMID 16169070]; HSP90AB1 [HPRD, SPIKE; PMID 16169070]; HSPA5 [HPRD, SPIKE; PMID 16169070]; IDO1 [HPRD, InnateDB, SPIKE; PMID 16169070]; ITGB3BP [HPRD, SPIKE; PMID 16169070]; MKS1 [HPRD, SPIKE; PMID 16169070, 17145710]; MRPL4 [HPRD, SPIKE; PMID 16169070]; NRXN2 [HPRD, SPIKE; PMID 16169070]; NRXN2 [HPRD, SPIKE; PMID 16169070]; PAFAH1B3 [HPRD, SPIKE; PMID 16169070]; PIN1 [HPRD, SPIKE; PMID 16169070, 16713569]; POLA2 [HPRD, SPIKE; PMID 16169070]; PRF1 [HPRD, SPIKE; PMID 16169070]; PTPN23 [HPRD, SPIKE; PMID 16169070]; RAE1 [HPRD, SPIKE; PMID 16169070]; SPACA9 [HPRD, SPIKE; PMID 16169070]; SPTAN1 [HPRD, SPIKE; PMID 16169070]; TMEM9B [HPRD, SPIKE; PMID 16169070, 17145710]; TPI1 [HPRD, SPIKE; PMID 16169070]; TRDMT1 [HPRD, SPIKE; PMID 16169070]; VDAC3 [HPRD, SPIKE; PMID 16169070]

Intercellular roles and location: intracellular

Target: DDX24
Identifier: Q9GZR7
Protein name: ATP-dependent RNA helicase DDX24